Gabapentin
Drosophila melanogaster, Comparative Toxicogenomics Database, MeSH D000077206

Interactions in context:
- [Gabapentin co-treated with Pentylenetetrazole] affects the expression of ACCOAS mRNA (PMID 21503142)
- [Gabapentin co-treated with Pentylenetetrazole] affects the expression of ACSL mRNA (PMID 21503142)
- [Gabapentin co-treated with Pentylenetetrazole] affects the expression of ACT5C mRNA (PMID 21503142)
- [Gabapentin co-treated with Pentylenetetrazole] affects the expression of ACT88F mRNA (PMID 21503142)
- [Gabapentin co-treated with Pentylenetetrazole] affects the expression of AK1 mRNA (PMID 21503142)
- [Gabapentin co-treated with Pentylenetetrazole] affects the expression of ALDH mRNA (PMID 21503142)
- [Gabapentin co-treated with Pentylenetetrazole] affects the expression of ALPHA-EST7 mRNA (PMID 21503142)
- [Gabapentin co-treated with Pentylenetetrazole] affects the expression of ALPHA-SPEC mRNA (PMID 21503142)
- [Gabapentin co-treated with Pentylenetetrazole] affects the expression of ALPHATUB84D mRNA (PMID 21503142)
- [Gabapentin co-treated with Pentylenetetrazole] affects the expression of ANXB10 mRNA (PMID 21503142)
- [Gabapentin co-treated with Pentylenetetrazole] affects the expression of APLIP1 mRNA (PMID 21503142)
- [Gabapentin co-treated with Pentylenetetrazole] affects the expression of ARL6IP5 mRNA (PMID 21503142)
- [Gabapentin co-treated with Pentylenetetrazole] affects the expression of AS mRNA (PMID 21503142)
- [Gabapentin co-treated with Pentylenetetrazole] affects the expression of ATPCL mRNA (PMID 21503142)
- [Gabapentin co-treated with Pentylenetetrazole] affects the expression of CALR mRNA (PMID 21503142)
- [Gabapentin co-treated with Pentylenetetrazole] affects the expression of CALX mRNA (PMID 21503142)
- [Gabapentin co-treated with Pentylenetetrazole] affects the expression of CAMKI mRNA (PMID 21503142)
- [Gabapentin co-treated with Pentylenetetrazole] affects the expression of CATHD mRNA (PMID 21503142)
- [Gabapentin co-treated with Pentylenetetrazole] affects the expression of CHT6 mRNA (PMID 21503142)
- [Gabapentin co-treated with Pentylenetetrazole] affects the expression of CMPK mRNA (PMID 21503142)
- [Gabapentin co-treated with Pentylenetetrazole] affects the expression of CNI mRNA (PMID 21503142)
- [Gabapentin co-treated with Pentylenetetrazole] affects the expression of CNX99A mRNA (PMID 21503142)
- [Gabapentin co-treated with Pentylenetetrazole] affects the expression of COLT mRNA (PMID 21503142)
- [Gabapentin co-treated with Pentylenetetrazole] affects the expression of CPR12A mRNA (PMID 21503142)
- [Gabapentin co-treated with Pentylenetetrazole] affects the expression of CRYS mRNA (PMID 21503142)
- [Gabapentin co-treated with Pentylenetetrazole] affects the expression of CYP28A5 mRNA (PMID 21503142)
- [Gabapentin co-treated with Pentylenetetrazole] affects the expression of CYP28D1 mRNA (PMID 21503142)
- [Gabapentin co-treated with Pentylenetetrazole] affects the expression of CYP313A1 mRNA (PMID 21503142)
- [Gabapentin co-treated with Pentylenetetrazole] affects the expression of CYP4AC1 mRNA (PMID 21503142)
- [Gabapentin co-treated with Pentylenetetrazole] affects the expression of CYP4D20 mRNA (PMID 21503142)
- [Gabapentin co-treated with Pentylenetetrazole] affects the expression of CYP4D21 mRNA (PMID 21503142)
- [Gabapentin co-treated with Pentylenetetrazole] affects the expression of CYP4E2 mRNA (PMID 21503142)
- [Gabapentin co-treated with Pentylenetetrazole] affects the expression of CYP4G1 mRNA (PMID 21503142)
- [Gabapentin co-treated with Pentylenetetrazole] affects the expression of CYP6D5 mRNA (PMID 21503142)
- [Gabapentin co-treated with Pentylenetetrazole] affects the expression of CYP6G1 mRNA (PMID 21503142)
- [Gabapentin co-treated with Pentylenetetrazole] affects the expression of CYP9B1 mRNA (PMID 21503142)
- [Gabapentin co-treated with Pentylenetetrazole] affects the expression of CYP9F2 mRNA (PMID 21503142)
- [Gabapentin co-treated with Pentylenetetrazole] affects the expression of CYT-B5-R mRNA (PMID 21503142)
- [Gabapentin co-treated with Pentylenetetrazole] affects the expression of DHPD mRNA (PMID 21503142)
- [Gabapentin co-treated with Pentylenetetrazole] affects the expression of DHPR mRNA (PMID 21503142)
- [Gabapentin co-treated with Pentylenetetrazole] affects the expression of DLT mRNA (PMID 21503142)
- [Gabapentin co-treated with Pentylenetetrazole] affects the expression of DP mRNA (PMID 21503142)
- [Gabapentin co-treated with Pentylenetetrazole] affects the expression of DP1 mRNA (PMID 21503142)
- [Gabapentin co-treated with Pentylenetetrazole] affects the expression of EBPIII mRNA (PMID 21503142)
- [Gabapentin co-treated with Pentylenetetrazole] affects the expression of EEF1BETA mRNA (PMID 21503142)
- [Gabapentin co-treated with Pentylenetetrazole] affects the expression of EIF3I mRNA (PMID 21503142)
- [Gabapentin co-treated with Pentylenetetrazole] affects the expression of EIG71EE mRNA (PMID 21503142)
- [Gabapentin co-treated with Pentylenetetrazole] affects the expression of ETS97D mRNA (PMID 21503142)
- [Gabapentin co-treated with Pentylenetetrazole] affects the expression of FAS2 mRNA (PMID 21503142)
- [Gabapentin co-treated with Pentylenetetrazole] affects the expression of FAU mRNA (PMID 21503142)
- [Gabapentin co-treated with Pentylenetetrazole] affects the expression of FER1HCH mRNA (PMID 21503142)
- [Gabapentin co-treated with Pentylenetetrazole] affects the expression of GAPDH2 mRNA (PMID 21503142)
- [Gabapentin co-treated with Pentylenetetrazole] affects the expression of GDI mRNA (PMID 21503142)
- [Gabapentin co-treated with Pentylenetetrazole] affects the expression of GFAT2 mRNA (PMID 21503142)
- [Gabapentin co-treated with Pentylenetetrazole] affects the expression of GFM2 mRNA (PMID 21503142)
- [Gabapentin co-treated with Pentylenetetrazole] affects the expression of GLOB1 mRNA (PMID 21503142)
- [Gabapentin co-treated with Pentylenetetrazole] affects the expression of GLYP mRNA (PMID 21503142)
- [Gabapentin co-treated with Pentylenetetrazole] affects the expression of GOT1 mRNA (PMID 21503142)
- [Gabapentin co-treated with Pentylenetetrazole] affects the expression of GP150 mRNA (PMID 21503142)
- [Gabapentin co-treated with Pentylenetetrazole] affects the expression of GPDH1 mRNA (PMID 21503142)
- [Gabapentin co-treated with Pentylenetetrazole] affects the expression of GSTE9 mRNA (PMID 21503142)
- [Gabapentin co-treated with Pentylenetetrazole] affects the expression of GXIVSPLA2 mRNA (PMID 21503142)
- [Gabapentin co-treated with Pentylenetetrazole] affects the expression of HEBE mRNA (PMID 21503142)
- [Gabapentin co-treated with Pentylenetetrazole] affects the expression of HIW mRNA (PMID 21503142)
- [Gabapentin co-treated with Pentylenetetrazole] affects the expression of HN mRNA (PMID 21503142)
- [Gabapentin co-treated with Pentylenetetrazole] affects the expression of HSC70-4 mRNA (PMID 21503142)
- [Gabapentin co-treated with Pentylenetetrazole] affects the expression of HSC70-5 mRNA (PMID 21503142)
- [Gabapentin co-treated with Pentylenetetrazole] affects the expression of HSP60A mRNA (PMID 21503142)
- [Gabapentin co-treated with Pentylenetetrazole] affects the expression of HSP60C mRNA (PMID 21503142)
- [Gabapentin co-treated with Pentylenetetrazole] affects the expression of IDGF1 mRNA (PMID 21503142)
- [Gabapentin co-treated with Pentylenetetrazole] affects the expression of IDGF2 mRNA (PMID 21503142)
- [Gabapentin co-treated with Pentylenetetrazole] affects the expression of INAC mRNA (PMID 21503142)
- [Gabapentin co-treated with Pentylenetetrazole] affects the expression of IP259 mRNA (PMID 21503142)
- [Gabapentin co-treated with Pentylenetetrazole] affects the expression of JHEH1 mRNA (PMID 21503142)
- [Gabapentin co-treated with Pentylenetetrazole] affects the expression of KRA mRNA (PMID 21503142)
- [Gabapentin co-treated with Pentylenetetrazole] affects the expression of LAMP1 mRNA (PMID 21503142)
- [Gabapentin co-treated with Pentylenetetrazole] affects the expression of LK6 mRNA (PMID 21503142)
- [Gabapentin co-treated with Pentylenetetrazole] affects the expression of LNCRNA:CR42862 mRNA (PMID 21503142)
- [Gabapentin co-treated with Pentylenetetrazole] affects the expression of MDH1 mRNA (PMID 21503142)
- [Gabapentin co-treated with Pentylenetetrazole] affects the expression of MDH2 mRNA (PMID 21503142)
- [Gabapentin co-treated with Pentylenetetrazole] affects the expression of MEN mRNA (PMID 21503142)
- [Gabapentin co-treated with Pentylenetetrazole] affects the expression of MPCP2 mRNA (PMID 21503142)
- [Gabapentin co-treated with Pentylenetetrazole] affects the expression of MPS1 mRNA (PMID 21503142)
- [Gabapentin co-treated with Pentylenetetrazole] affects the expression of MRPL27 mRNA (PMID 21503142)
- [Gabapentin co-treated with Pentylenetetrazole] affects the expression of MSR-110 mRNA (PMID 21503142)
- [Gabapentin co-treated with Pentylenetetrazole] affects the expression of NACP60E mRNA (PMID 21503142)
- [Gabapentin co-treated with Pentylenetetrazole] affects the expression of NINAA mRNA (PMID 21503142)
- [Gabapentin co-treated with Pentylenetetrazole] affects the expression of NMDA1 mRNA (PMID 21503142)
- [Gabapentin co-treated with Pentylenetetrazole] affects the expression of NOT1 mRNA (PMID 21503142)
- [Gabapentin co-treated with Pentylenetetrazole] affects the expression of PAPST2 mRNA (PMID 21503142)
- [Gabapentin co-treated with Pentylenetetrazole] affects the expression of PATJ mRNA (PMID 21503142)
- [Gabapentin co-treated with Pentylenetetrazole] affects the expression of PCS mRNA (PMID 21503142)
- [Gabapentin co-treated with Pentylenetetrazole] affects the expression of PGI mRNA (PMID 21503142)
- [Gabapentin co-treated with Pentylenetetrazole] affects the expression of PRAT2 mRNA (PMID 21503142)
- [Gabapentin co-treated with Pentylenetetrazole] affects the expression of PROSBETA7 mRNA (PMID 21503142)
- [Gabapentin co-treated with Pentylenetetrazole] affects the expression of PST mRNA (PMID 21503142)
- [Gabapentin co-treated with Pentylenetetrazole] affects the expression of RAB1 mRNA (PMID 21503142)
- [Gabapentin co-treated with Pentylenetetrazole] affects the expression of RCC1 mRNA (PMID 21503142)
- [Gabapentin co-treated with Pentylenetetrazole] affects the expression of REGUCALCIN mRNA (PMID 21503142)
- [Gabapentin co-treated with Pentylenetetrazole] affects the expression of RHEB mRNA (PMID 21503142)
- [Gabapentin co-treated with Pentylenetetrazole] affects the expression of RPL27A mRNA (PMID 21503142)
- [Gabapentin co-treated with Pentylenetetrazole] affects the expression of RPL34B mRNA (PMID 21503142)
- [Gabapentin co-treated with Pentylenetetrazole] affects the expression of RPL5 mRNA (PMID 21503142)
- [Gabapentin co-treated with Pentylenetetrazole] affects the expression of RPL7 mRNA (PMID 21503142)
- [Gabapentin co-treated with Pentylenetetrazole] affects the expression of RPL9 mRNA (PMID 21503142)
- [Gabapentin co-treated with Pentylenetetrazole] affects the expression of RPS26 mRNA (PMID 21503142)
- [Gabapentin co-treated with Pentylenetetrazole] affects the expression of RPS27 mRNA (PMID 21503142)
- [Gabapentin co-treated with Pentylenetetrazole] affects the expression of RPS28B mRNA (PMID 21503142)
- [Gabapentin co-treated with Pentylenetetrazole] affects the expression of RPS29 mRNA (PMID 21503142)
- [Gabapentin co-treated with Pentylenetetrazole] affects the expression of RPS5A mRNA (PMID 21503142)
- [Gabapentin co-treated with Pentylenetetrazole] affects the expression of SCSALPHA1 mRNA (PMID 21503142)
- [Gabapentin co-treated with Pentylenetetrazole] affects the expression of SCSBETAA mRNA (PMID 21503142)
- [Gabapentin co-treated with Pentylenetetrazole] affects the expression of SDT mRNA (PMID 21503142)
- [Gabapentin co-treated with Pentylenetetrazole] affects the expression of SERCA mRNA (PMID 21503142)
- [Gabapentin co-treated with Pentylenetetrazole] affects the expression of SHG mRNA (PMID 21503142)
- [Gabapentin co-treated with Pentylenetetrazole] affects the expression of SMP-30 mRNA (PMID 21503142)
- [Gabapentin co-treated with Pentylenetetrazole] affects the expression of SPN38F mRNA (PMID 21503142)
- [Gabapentin co-treated with Pentylenetetrazole] affects the expression of SSL mRNA (PMID 21503142)
- [Gabapentin co-treated with Pentylenetetrazole] affects the expression of SXE2 mRNA (PMID 21503142)
- [Gabapentin co-treated with Pentylenetetrazole] affects the expression of TEP2 mRNA (PMID 21503142)
- [Gabapentin co-treated with Pentylenetetrazole] affects the expression of THOR mRNA (PMID 21503142)
- [Gabapentin co-treated with Pentylenetetrazole] affects the expression of TRP mRNA (PMID 21503142)
- [Gabapentin co-treated with Pentylenetetrazole] affects the expression of TRPL mRNA (PMID 21503142)
- [Gabapentin co-treated with Pentylenetetrazole] affects the expression of UBE3A mRNA (PMID 21503142)
- [Gabapentin co-treated with Pentylenetetrazole] affects the expression of UBI-P63E mRNA (PMID 21503142)
- [Gabapentin co-treated with Pentylenetetrazole] affects the expression of UGT35B1 mRNA (PMID 21503142)
- [Gabapentin co-treated with Pentylenetetrazole] affects the expression of UNR mRNA (PMID 21503142)
- [Gabapentin co-treated with Pentylenetetrazole] affects the expression of VIR-1 mRNA (PMID 21503142)
- [Gabapentin co-treated with Pentylenetetrazole] affects the expression of WA-CUP mRNA (PMID 21503142)
- [Gabapentin co-treated with Pentylenetetrazole] affects the expression of WAL mRNA (PMID 21503142)
- [Gabapentin co-treated with Pentylenetetrazole] affects the expression of YIP2 mRNA (PMID 21503142)
